3-hexulose-6-phosphate synthase / 6-phospho-3-hexuloisomerase
KEGG ortholog K13831
Symbol: hps-phi
EC: 4.1.2.43, 5.3.1.27

## Reactions catalysed
D-Ribulose 5-phosphate + Formaldehyde <=> D-arabino-Hex-3-ulose 6-phosphate (R05338)
D-arabino-Hex-3-ulose 6-phosphate <=> D-Fructose 6-phosphate (R05339)
D-arabino-Hex-3-ulose 6-phosphate <=> beta-D-Fructose 6-phosphate (R09780)

## Pathways
Pentose phosphate pathway (map00030)
Methane metabolism (map00680)
Metabolic pathways (map01100)
Microbial metabolism in diverse environments (map01120)
Carbon metabolism (map01200)
Biosynthesis of amino acids (map01230)

## Modules
Formaldehyde assimilation, ribulose monophosphate pathway (M00345)
Pentose phosphate pathway, archaea, fructose-6P => ribose-5P (M00580)

## Functional classification
Enzymes > 4. Lyases > 4.1  Carbon-carbon lyases > 4.1.2  Aldehyde-lyases > 4.1.2.43  3-hexulose-6-phosphate synthase
Enzymes > 5. Isomerases > 5.3  Intramolecular oxidoreductases > 5.3.1  Interconverting aldoses and ketoses, and related compounds > 5.3.1.27  6-phospho-3-hexuloisomerase

## Cross-references
COG: COG0269 COG0684
GO: 0043801 0043800

## References
Orita I et al. The archaeon Pyrococcus horikoshii possesses a bifunctional enzyme for formaldehyde fixation via the ribulose monophosphate pathway. J Bacteriol 187:3636-42 (2005) doi:10.1128/JB.187.11.3636-3642.2005
Orita I et al. The ribulose monophosphate pathway substitutes for the missing pentose phosphate pathway in the archaeon Thermococcus kodakaraensis. J Bacteriol 188:4698-704 (2006) doi:10.1128/JB.00492-06
